Text mining of the figure suggests these Homo sapiens genes: TNF, STAT3, STAT1

Caption: Type I interferon signaling triggers the production of IL-10, which in turn acts on cells in an autocrine or paracrine manner to suppress the intracellular concentration of pro-IL-1β via the stat3 pathway. ROS burst from damaged mitochondrion could drive activation of inflammasome, but autophagy could block the accelerated IL-1β/IL-18 production via degrading the damaged mitochondrion and sequestering intracellular stores of pro-IL-1β and IL-18. Meanwhile, effector and memory T cells could also suppress inflammasome activation via a cognate mechanism mediated by TNF superfamily and their receptors.
Paper: The inflammasome: an emerging therapeutic oncotarget for cancer prevention. Wang Zhiyu, et al. Oncotarget. 2016 Aug 2;7(31):50766-50780. PMC5226619, Figure 3
Pathway figure: Inflammasome: an emerging therapeutic oncotarget for cancer prevention
